Curated chemical-gene interactions, Comparative Toxicogenomics Database
Organism: Fundulus heteroclitus

The compound results in decreased activity of protein:
- CAT (PMID 16828738)

Compound: Cadmium (MeSH D002104)
